NaHS@Cy5@MS@SP nanoparticles improve rheumatoid arthritis by inactivating the Hedgehog signaling pathway through sustained and targeted release of H2S into the synovium
NaHS@Cy5@MS@SP nanoparticles improve rheumatoid arthritis by inactivating the Hedgehog signaling pathway through sustained and targeted release of H2S into the synovium. Xue-Xue Zhu, et al. J Nanobiotechnology. 2025;23(NA). PMC11889778, F1

Preparation of NaHS@Cy5 @ MS@SP nanoparticles and the mechanisms for H2S in synovium alleviating rheumatoid arthritis via the Hedgehog signaling pathway inhibition and inactivation

Automatic matches of the figure's words to Homo sapiens gene names (unchecked): HLA-DRB1, SAMD9L, SHH, PTCH1, SMO, GLI1
